Target: SLC39A2
Organism: Homo sapiens
Identifier: Q9NP94
Protein name: Zinc transporter ZIP2

Regulation collected from pathway and interaction resources:
1. Signalling regulators without a cited paper, each acts on SLC39A2: PRKCZ [PhosphoPoint]

Intercellular roles and location: cell surface, intracellular, plasma membrane, receptor, transmembrane, transporter